Organism: Mus musculus
Source: PhosphoSitePlus regulatory sites

Modified sites with a known effect (2):
- Y230 phosphorylation: DYADPQEyFNVLSYR | function: molecular association, regulation | protein binding: SHIP (induced); ARRB2 (induced) | note: NF-kB activation is inhibited, IFN-gamma production inhibited | PMID 24817116
- Y236 phosphorylation: EYFNVLSyRSLESFI | function: molecular association, regulation | protein binding: SHIP (disrupted) | PMID 24817116

Protein: Tigit (T cell immunoreceptor with Ig and ITIM domains)
Protein type: Cell surface; Membrane protein, integral
UniProt: P86176
